# (Kdo)2-lipid IVA (2-8) 3-deoxy-D-manno-octulosonic acid transferase
EC 2.4.99.14
Class: Transferases > Glycosyltransferases > Transferring other glycosyl groups
Systematic name: CMP-3-deoxy-D-manno-oct-2-ulosonate:(Kdo)2-lipid IVA 3-deoxy-D-manno-oct-2-ulosonate transferase [(2->8) glycosidic bond-forming]
Also called: Kdo transferase; waaA (gene name); kdtA (gene name); 3-deoxy-D-manno-oct-2-ulosonic acid transferase; 3-deoxy-manno-octulosonic acid transferase; (KDO)2-lipid IVA (2-8) 3-deoxy-D-manno-octulosonic acid transferase

Reaction:
  alpha-Kdo-(2->4)-alpha-Kdo-(2->6)-lipid IVA + CMP-beta-Kdo = alpha-Kdo-(2->8)-alpha-Kdo-(2->4)-alpha-Kdo-(2->6)-lipid IVA + CMP

Reactions in KEGG:
  KDO2-lipid IVA + CMP-3-deoxy-D-manno-octulosonate <=> alpha-Kdo-(2->8)-alpha-Kdo-(2->4)-alpha-Kdo-(2->6)-lipid IVA + CMP (R09763)
  Di[3-deoxy-D-manno-octulosonyl]-lipid IV(A) + CMP-3-deoxy-D-manno-octulosonate <=> alpha-Kdo-(2->8)-alpha-Kdo-(2->4)-alpha-Kdo-(2->6)-lipid IVA + CMP (R09764)

Substrates:
  alpha-Kdo-(2->4)-alpha-Kdo-(2->6)-lipid IVA; CMP-beta-Kdo

Products:
  alpha-Kdo-(2->8)-alpha-Kdo-(2->4)-alpha-Kdo-(2->6)-lipid IVA; CMP

Comment:
  The enzymes from Chlamydia transfer three or more 3-deoxy-D-manno-oct-2-ulosonate residues and generate genus-specific epitopes.

Orthologs:
  3-deoxy-D-manno-octulosonic-acid transferase (kdtA, waaA, K02527): Arabidopsis KDTA; E. coli waaA

History:
  EC 2.4.99.14 created 2010, modified 2011

References:
  Lobau S et al. Molecular cloning, sequence analysis, and functional characterization of the lipopolysaccharide biosynthetic gene kdtA encoding 3-deoxy-alpha-D-manno-octulosonic acid transferase of Chlamydia pneumoniae strain TW-183. Mol Microbiol 18:391-9 (1995) PMID:8748024
  Mamat U et al. The genus-specific lipopolysaccharide epitope of Chlamydia is assembled in C. psittaci and C. trachomatis by glycosyltransferases of low homology. Mol Microbiol 10:935-41 (1993) PMID:7523826
  Belunis CJ et al. A novel 3-deoxy-D-manno-octulosonic acid transferase from Chlamydia trachomatis required for expression of the genus-specific epitope. J Biol Chem 267:18702-7 (1992) PMID:1382060
